# CP734432
Type: synthetic organic

Targets:
EP4 receptor [PTGER4] (agonist; pEC50 9.0; human; PMID 19445930)
EP4 receptor [PTGER4] (agonist, full agonist, selective; pIC50 8.7; human; PMID 19445930)